References for The Huntingtin (HTT) Family (TC 8.A.222)
=======================================================

Atwal, R.S., J. Xia, D. Pinchev, J. Taylor, R.M. Epand, and R. Truant. (2007). Huntingtin has a membrane association signal that can modulate huntingtin aggregation, nuclear entry and toxicity. Hum Mol Genet 16: 2600-2615.
Cornett, J., F. Cao, C.E. Wang, C.A. Ross, G.P. Bates, S.H. Li, and X.J. Li. (2005). Polyglutamine expansion of huntingtin impairs its nuclear export. Nat. Genet. 37: 198-204.